Pathway figure: Signaling pathways implicated in the hypertrophic response: the SAPKs, calcineurin/NF-AT3, and a putative costimulatory pathway
Paper: Signaling Pathways Mediating the Response to Hypertrophie Stress in the Heart. Thomas Force, et al. Gene Expr. 1999;7(4-5-6):337-348. PMC6174663, F2

Caption: Signaling pathways implicated in the hypertrophic response: the SAPKs, calcineurin/NF-AT3, and a putative costimulatory pathway. Hypertrophic stimuli (e.g., cell stretch or neurohormonal mediators including Ang II, ET-1, and α-adrenergic agents) lead to an increase in cytosolic-free [Ca2+]. This, together with calmodulin, activates the protein phosphatase, calcineurin, and likely also plays a role in activation of the SAPKs, although the pathway connecting the increase in [Ca2+] to SAPK activation is unclear. Calcineurin dephosphorylates the transcription factor, NF-AT3, exposing a nuclear localization signal and allowing NF-AT3 to be imported into the nucleus. Upon activation, the SAPKs translocate to the nucleus where they phosphorylate and activate the transcription factors, c-Jun, and one or more TCFs (Elk-1 or SAP1). Activated TCFs likely induce transcription of c-fos. By analogy with the costimulatory pathway of T cells, the signals from these two parallel pathways may be integrated at the promoters of various hypertrophic response genes by complex formation of c-Fos, c-Jun, and NF-AT3. Also shown are the pharmacologic inhibitors of calcineurin, CsA and FK506, and SEK-l(KR), the dominant inhibitory mutant of the immediate upstream activator of the SAPKs.
